Pathway figure: AHR-dependent misregulation of Wnt signaling disrupts tissue regeneration
Paper: AHR-dependent misregulation of Wnt signaling disrupts tissue regeneration. Lijoy K. Mathew, et al. Biochem Pharmacol. ;77(4):498-507. PMC2658594, Figure 4
Text mining of the figure suggests these Homo sapiens genes: CTNNB1, SOX9, LRP6

Caption: Activation of the AHR pathway results in the improper expression of R-Spondin1, which acts through LRP6 to activate Wnt/β-catenin signaling. A) Over-activation of Wnt/β-catenin signaling causes the stabilization of β-catenin, resulting in the misexpression of various Wnt target genes. B) β-catenin could also be regulated at the post-transcriptional level by direct interactions with Sox9 controlling the expression of these proteins. The inhibitory effect on regeneration after AHR activation could be due to an interplay between these events.
